camostat
Mus musculus, Comparative Toxicogenomics Database, MeSH C034532

Camostat results in increased expression of protein:
- Ccnd1, Ccnd3, Ccne1, Mki67, Pcna (PMID 25104499)

Camostat results in increased expression of mRNA:
- Egr1, Fos, Ier3, Jun, Junb (PMID 25104499)

Camostat results in increased phosphorylation of protein:
- Jun, Mapk1, Mapk3, Rps6, Stat3 (PMID 25104499)

Interactions in context:
- mirdametinib inhibits the reaction [camostat results in increased expression of CCND1 protein] (PMID 25104499)
- mirdametinib inhibits the reaction [camostat results in increased expression of CCND3 protein] (PMID 25104499)
- mirdametinib inhibits the reaction [camostat results in increased expression of CCNE1 protein] (PMID 25104499)
- mirdametinib inhibits the reaction [camostat results in increased expression of EGR1 mRNA] (PMID 25104499)
- camostat results in increased expression of and results in increased secretion of FGF21 protein (PMID 30920846)
- mirdametinib inhibits the reaction [camostat results in increased expression of FOS mRNA] (PMID 25104499)
- mirdametinib inhibits the reaction [camostat results in increased phosphorylation of MAPK1 protein] (PMID 25104499)
- trametinib inhibits the reaction [camostat results in increased phosphorylation of MAPK1 protein] (PMID 25104499)
- mirdametinib inhibits the reaction [camostat results in increased phosphorylation of MAPK3 protein] (PMID 25104499)
- trametinib inhibits the reaction [camostat results in increased phosphorylation of MAPK3 protein] (PMID 25104499)
- mirdametinib inhibits the reaction [camostat results in increased expression of MKI67 protein] (PMID 25104499)
- mirdametinib inhibits the reaction [camostat results in increased expression of PCNA protein] (PMID 25104499)
- camostat inhibits the reaction [Bleomycin results in increased phosphorylation of SMAD2 protein] (PMID 26599507)
- camostat inhibits the reaction [Bleomycin results in increased expression of TGFB1 mRNA] (PMID 26599507)
- camostat inhibits the reaction [Lipopolysaccharides results in increased expression of TNF protein] (PMID 20023007)

Effects on cell and tissue processes:
- [aristolochic acid I affects carboxylic acid metabolic process] which results in increased abundance of camostat, in Serum (PMID 39098565)
- camostat results in increased cell population proliferation, in Pancreas (PMID 25104499)
- mirdametinib inhibits the reaction [camostat results in increased cell population proliferation], in Pancreas (PMID 25104499)
- trametinib inhibits the reaction [camostat results in increased cell population proliferation], in Pancreas (PMID 25104499)
- camostat results in increased DNA replication, in Pancreas (PMID 25104499)
- mirdametinib inhibits the reaction [camostat results in increased DNA replication], in Pancreas (PMID 25104499)
- trametinib inhibits the reaction [camostat results in increased DNA replication], in Pancreas (PMID 25104499)
- camostat results in decreased eating behavior (PMID 30920846)
- camostat inhibits the reaction [Oxaliplatin results in increased positive regulation of serine-type peptidase activity], in Skin (PMID 26804251)
- camostat results in increased RNA biosynthetic process, in Pancreas (PMID 25104499)
- mirdametinib inhibits the reaction [camostat results in increased RNA biosynthetic process], in Pancreas (PMID 25104499)
- trametinib inhibits the reaction [camostat results in increased RNA biosynthetic process], in Pancreas (PMID 25104499)
- camostat results in increased translation, in Pancreas (PMID 25104499)
- mirdametinib inhibits the reaction [camostat results in increased translation], in Pancreas (PMID 25104499)
- trametinib inhibits the reaction [camostat results in increased translation], in Pancreas (PMID 25104499)
